MNXR197132: reactive-black-5:hydrogen-peroxide oxidoreductase

Reaction: Reactive black 5 (MNXM1372222) + H2O2 (MNXM732620) = reactive black 5 (MNXM729246) + 2 H2O (WATER)
Mass and charge balanced.
Compounds:
- Reactive black 5 (MNXM1372222; seedM:cpd14723), C26H23N5O19S6, charge -4, SMILES NC1=C(/N=N/C2=CC=C(S(=O)(=O)CCOS(=O)(=O)[O-])C=C2)C(S(=O)(=O)[O-])=CC2=C1C(O)C(/N=N/C1=CC=C(S(=O)(=O)CCOS(=O)(=O)[O-])C=C1)=C(S(=O)(=O)[O-])C2
- H2O2 (MNXM732620; chebi:16240), H2O2, charge 0, SMILES [H]OO[H]
- reactive black 5 (MNXM729246; chebi:53734), C26H21N5O19S6, charge -4, SMILES NC1=C2C(=CC(S(=O)(=O)[O-])=C1/N=N/C1=CC=C(S(=O)(=O)CCOS(=O)(=O)[O-])C=C1)C=C(S(=O)(=O)[O-])C(/N=N/C1=CC=C(S(=O)(=O)CCOS(=O)(=O)[O-])C=C1)=C2O
- H2O (WATER; mnx:WATER), H2O, charge 0, SMILES [H]O[H]
EC numbers: 1.11.1.16 (versatile peroxidase)

The same reaction in each source database:
- ModelSEED rxn07440 (reactive-black-5:hydrogen-peroxide oxidoreductase; R07612; VP; hybrid peroxidase; polyvalent peroxidase; versatile peroxidase): H2O2 + Reactive black 5 = 2 H2O + Oxidized reactive black 5
